OLE1 (SGD:S000003023)
GO-CAM causal activity model. Organism: Saccharomyces cerevisiae S288C.

Annotated activities:
- OLE1 has electron transfer activity [sequence alignment: PMID 8530368]
- OLE1 acts in unsaturated fatty acid biosynthetic process [mutant phenotype: PMID 1978720]
- OLE1 acts in mitochondrion inheritance [mutant phenotype: PMID 2202739]
- OLE1 has stearoyl-CoA 9-desaturase activity [mutant phenotype: PMID 1978720]
Other statements:
- OLE1 (located in endoplasmic reticulum membrane) [direct assay: PMID 12475963]
- OLE1 (located in endoplasmic reticulum) [high throughput direct assay: PMID 26928762]